# EEF1A1-NR3C2 complex

Organism: Homo sapiens
Source: CORUM
Cell line: HEK293 cells
Purification: phage display; fluorescence microscopy
Reference: PMID 25000480

Gene expression studies of three MR target genes, GILZ, SGK1 and CNKSR3, revealed cell- and gene-specific differences. Overexpression of EEF1A1 enhanced transcription of all three MR target genes in H9c2 cells, but its effect in HEK293 cells was limited to CNKSR3 expression. Formation of the EEF1A1-NR3C2 complex occurs in an aldosterone-dependent manner.

Subunits (2):
- NR3C2 (nuclear receptor subfamily 3 group C member 2): Mineralocorticoid receptor
- EEF1A1 (eukaryotic translation elongation factor 1 alpha 1): Elongation factor 1-alpha 1

Synonyms: EEF1A1-MR complex
Functions: nucleus; regulation of DNA-templated transcription; cellular response to mineralocorticoid stimulus
Drugs: Using luciferase reporter gene experiments, it was shown that EEF1A1 represses ligand-induced MR transactivation in rat cardiac myoblast cells (H9c2 cells) but not in HEK293 cells (PMID: 25000480). Spironolactone inhibits transactivation activity of the complex.
